Text mining of the figure suggests these Homo sapiens genes: TLR4, MYD88, TRAF6, PAK4, MUC5AC

Caption: Schematic representation of tight regulation of MUC5AC mucin induction by pneumolysin via PAK4-JNK and MKP1 signaling pathways. As indicated, the PAK4-JNK signaling pathway negatively regulates MUC5AC induction by recombinant pneumolysin in a TLR4-dependent manner. Interestingly induction of MKP1 appears to be crucial for inhibiting JNK activation. Our data thereby unveil a complex signaling mechanism underlying tight regulation of MUC5AC mucin by pneumococcal pneumolysin.
Paper: MKP1 Regulates the Induction of MUC5AC Mucin by Streptococcus  pneumoniae Pneumolysin by Inhibiting the PAK4-JNK Signaling  Pathway. Un-Hwan Ha, et al. J Biol Chem. 2008 Nov 7;283(45):30624-30631. PMC2576563, F7
Pathway figure: Tight regulation of MUC5AC mucin induction  by pneumolysin via PAK4-JNK and MKP1 signaling pathways
